# ELMO1
Organism: Homo sapiens
Identifier: Q92556
Protein name: Engulfment and cell motility protein 1

Regulation collected from pathway and interaction resources:
1. HCK (Tyrosine-protein kinase HCK) activates ELMO1 [HPRD, PhosphoPoint, PhosphoSite, REACH, SIGNOR, SPIKE, Sparser, TCRcuration, Wang, dbPTM, iPTMnet, phosphoELM; PMID 12029088, 15952790, 24928514, 26205662, 17145710, 23109003]
2. RAC1 (Ras-related C3 botulinum toxin substrate 1) activates ELMO1 [Adhesome, HINT, SPIKE; PMID 14638695, 15247908, 15723800, 34290093, 17145710]
3. RHOG (Rho-related GTP-binding protein RhoG) activates ELMO1 [HINT, HPRD, IntAct, KEGG-MEDICUS, Lit-BM-17, SPIKE, Wang; PMID 12879077, 21930703, 33513601, 36932164, 17145710]
4. SRC (Proto-oncogene tyrosine-protein kinase Src) acts on ELMO1 [PhosphoSite, REACH, RLIMS-P, Sparser, TCRcuration, iPTMnet; PMID 15952790, 25332238, 26205662, 23109003]
5. FGR (Tyrosine-protein kinase Fgr) activates ELMO1 [TCRcuration, Wang; PMID 15952790, 23109003]
6. LYN (Tyrosine-protein kinase Lyn) activates ELMO1 [TCRcuration, Wang; PMID 15952790, 23109003]
7. Signalling regulators without a cited paper, each acts on ELMO1: AXL [KEGG, PhosphoSite]
8. Signalling regulators without a cited paper, each activates ELMO1: CSK [Wang]
9. AR (Androgen receptor) regulates transcription of ELMO1 [HOCOMOCO, HTRIdb, ReMap, DoRothEA confidence C; PMID 20610535]
10. FOXP3 (Forkhead box protein P3) regulates transcription of ELMO1 [HTRIdb; PMID 20554955]
11. Phosphorylation at Tyr18 by HCK [HPRD, KEA, PhosphoSite, SIGNOR, dbPTM, phosphoELM; PMID 15952790]
12. Phosphorylation at Tyr31 by HCK [KEA; PMID 15952790]
13. Phosphorylation at Tyr216 by HCK [HPRD, KEA, PhosphoSite, REACH, SIGNOR, dbPTM, phosphoELM; PMID 15952790, 26205662]
14. Phosphorylation at Tyr240 by HCK [KEA; PMID 15952790]
15. Phosphorylation at Tyr395 by HCK [HPRD, KEA, PhosphoSite, REACH, SIGNOR, dbPTM, phosphoELM; PMID 15952790, 26205662]
16. Phosphorylation at Tyr511 by HCK [HPRD, KEA, PhosphoSite, SIGNOR, Sparser, dbPTM, phosphoELM; PMID 15952790, 26205662]
17. Phosphorylation at Tyr720 by HCK [HPRD, KEA, PhosphoSite, SIGNOR, dbPTM, phosphoELM; PMID 15952790]; SRC [PhosphoSite, REACH; PMID 26205662]; AXL [PhosphoSite]
18. Phosphorylation at Tyr724 by SRC [PhosphoSite, REACH, RLIMS-P, Sparser; PMID 26205662]; AXL [PhosphoSite]
19. Binding partners, no direction known: ADGRB1 [HINT, KEGG; PMID 17960134, 21930703]; CRK [Adhesome, Wang; PMID 0, 15700267]; DOCK1 [Adhesome, BioGRID, HINT, HPRD, IntAct, KEGG, Lit-BM-17, SPIKE, Wang; PMID 11595183, 12134158, 15247908, 15723800, 16495483, 18768751, 20829512, 26186194, 20732417, 21930703, 30853625, 33961781, 26882976, 17145710]; DOCK3 [HINT, Lit-BM-17; PMID 21930703, 32203420, 33961781, 26186194]; DOCK4 [HINT, Lit-BM-17; PMID 21930703, 33961781, 26186194]; DOCK5 [HINT, Lit-BM-17; PMID 21930703, 33961781, 34290093, 26186194]; ZNF398 [HINT, IntAct; PMID 33961781, 25416956, 31515488]

Intercellular roles and location: intracellular, intracellular intercellular related, plasma membrane
NetPath pathways: T Cell Receptor (TCR)
SignaLink pathways: T-cell receptor